Text mining of the figure suggests these Homo sapiens genes: MAP2, MAP2K1, MIR1913
Text mining of the figure suggests these Mus musculus genes: Mir432, Map2, Map2k1

Caption: Ingenuity pathway analysis showing up (green) and down-regulation (red) of miRNAs involved in ovarian cancer tumor samples when compared to endometriosis samples. Target genes are also represented, such as Insulin, NF-κB, and MAP2K 1/2 pathways.
Paper: Comparative Analysis of Differentially Expressed miRNAs and their Downstream mRNAs in Ovarian Cancer and its Associated Endometriosis. Richard Licheng Wu, et al. J Cancer Sci Ther. 2015;7(7):258-265. PMC4725315, F5
Pathway figure: Ingenuity pathway analysis showing up (green) and down-regulation (red) of miRNAs involved in ovarian cancer tumor samples when compared to endometriosis samples
